Candidate Homo sapiens genes, from OCR of the figure and alias matching: PIK3R2, GSK3B, SP1, PDK1, MTOR, BAX

Caption: lncRNA XLOC013218 (XLOC) confers temozolomide (TMZ) resistance of glioma by promoting cell proliferation and inhibiting cell apoptosis via activation of the PIK3R2‐mediated PI3K/AKT signaling pathway in an Sp1‐dependent manner
Paper: lncRNA XLOC013218 promotes cell proliferation and TMZ resistance by targeting the PIK3R2‐mediated PI3K/AKT pathway in glioma. Jian Zhou, et al. Cancer Sci. 2022 Aug;113(8):2681-2692. PMC9357648, F8
Pathway figure: lncRNA XLOC013218 promotes cell proliferation and TMZ resistance by targeting the PIK3R2‐mediated PI3K/AKT pathway in glioma
